SLC40A1 (solute carrier family 40 (iron-regulated transporter), member 1)
Signalling relations curated in SPIKE. Organism: Homo sapiens.

Interacts with: GOLM1 (IP) [PMID 16169070]